Organism: Homo sapiens
Source: DisGeNet, disease

Members (3):
ADCYAP1, MAPT, RAI1

Category: Psychomotor Agitation